Candidate Homo sapiens genes, from OCR of the figure and alias matching: AKT1, AKT2, AKT3, PIK3CA, PIK3CB, PIK3CD, PIK3CG, PIK3R3, PIK3R4, PIK3R5, PIK3R6, PIK3R1, PIK3R2, IL13, NFKBIA, IL6, MMP13

Caption: Molecular mechanism underlying anti-inflammatory effect of CLU in knee OA FLSs. CLU has been reported to protect against IL-1β-induced production of ROS, inflammatory cytokine, and cartilage-degrading enzyme in knee OA FLSs through suppressing activation of PI3K/Akt signaling pathway, which may further impede progression of synovitis and subsequent cartilage degradation in knee OA.
Paper: Clusterin exacerbates interleukin-1β-induced inflammation via suppressing PI3K/Akt pathway in human fibroblast-like synoviocytes of knee osteoarthritis. Tachatra Ungsudechachai, et al. Sci Rep. 2022;12:9963. PMC9200742, F5
Pathway figure: Clusterin exacerbates interleukin-1Beta-induced inflammation via suppressing PI3K/Akt pathway in human fibroblast-like synoviocytes of knee osteoarthritis
